A KEGG ortholog group

[Diseases]
* Congenital dyserythropoietic anemia (H00917)

[Functional classification]
* KEGG Orthology (KO) > Brite Hierarchies > Protein families: genetic information processing > Chromosome and associated proteins
* Chromosome and associated proteins > Eukaryotic type > Nucleosome assembly factors > Histone chaperones > Other Histone chaperones and regulators

The ortholog described above: CDAN1-interacting nuclease 1
KEGG ortholog K24865
Symbol: CDIN1

[Genes in model organisms]
* Homo sapiens (human): CDIN1
* Mus musculus (house mouse): Cdin1
* Drosophila melanogaster (fruit fly): CG12713
* Rattus norvegicus (rat): Cdin1
* Danio rerio (zebrafish): cdin1

[References]
* Wang Y et al. Identification of CDAN1, C15ORF41 and SEC23B mutations in Chinese patients affected by congenital dyserythropoietic anemia. Gene 640:73-78 (2018) PMID:29031773
